ORC2 (SGD:S000000264)
GO-CAM causal activity model. Organism: Saccharomyces cerevisiae S288C.

Annotated activities:
- ORC2 has DNA replication origin binding [PMID 9288745]
- ORC2 has MCM complex binding; part of DNA replication initiation [PMID 40588661]
- ORC2 has chromatin binding [PMID 9159120]
- ORC2 acts in subtelomeric heterochromatin formation [PMID 16980387]
- ORC2 acts in pre-replicative complex assembly involved in nuclear cell cycle DNA replication [PMID 16824194]
- ORC2 acts in silent mating-type cassette heterochromatin formation [PMID 12897051]
- ORC2 acts in DNA replication initiation [PMID 7579692]
Other statements:
- ORC2 (part of DNA replication preinitiation complex) [PMID 9554851]
- ORC2 (part of nuclear origin of replication recognition complex) [PMID 9372948]
- ORC2 (part of nuclear pre-replicative complex) [PMID 9335335]